Kinetic measurements of one enzymatic reaction
Bos taurus: 4-hydroxy-2-oxoglutarate aldolase (EC 4.1.3.16), HOGA1 (Q0P5I5). Source: 2-Keto-4-hydroxyglutarate aldolase: purification and characterization of the homogeneous enzyme from bovine kidney (PMID 1587831).
  - forward direction; tissue kidney; rate law Michaelis-Menten; pH 8.3, 37 °C; Vmax 0.0002017 mol s^-1 g^-1, concentration(unknown compound) 0.0013 mg/ml, Km(D-4-Hydroxy-2-oxoglutarate) 3.1e-05 M

Reaction: D-4-Hydroxy-2-oxoglutarate <-> Pyruvate + Glyoxylate (SABIO-RK)